Cell Envelope Biosynthesis in Plasmodium falciparum 3D7
Subsystem of iAM_Pf480, a genome-scale metabolic model of Plasmodium falciparum 3D7. It holds 4 reactions and 4 genes.
The model file names no subsystems; reactions are grouped by the subsystem or pathway that their identifiers have in BiGG, VMH, KEGG or MetaCyc, so a group may be only a fragment of its pathway.

- D-Glucose 1-phosphate + H+ + UTP → Diphosphate + UDPglucose in the cytosol. UTP-glucose-1-phosphate uridylyltransferase (irreversible) (EC 2.7.7.9, 2.7.7.64), encoded by PF3D7_1343600 or PF3D7_0517500. Rhea 19889, 19892; KEGG R00289; MetaNetX MNXR143121.
- D-Fructose 6-phosphate + L-Glutamine → D-Glucosamine 6-phosphate + L-Glutamate in the cytosol. Glutamine-fructose-6-phosphate transaminase (EC 2.6.1.16), encoded by GFPT. MetaNetX MNXR100107.
- GDP-D-mannose → GDP-4-dehydro-6-deoxy-D-mannose + H2O in the cytosol. GDP-D-mannose dehydratase (EC 4.2.1.47), encoded by GMD. Rhea 23823, 23822; KEGG R00888; MetaNetX MNXR100377.
- N-Acetyl-D-glucosamine 1-phosphate + H+ + UTP → Diphosphate + UDP-N-acetyl-D-glucosamine in the cytosol. UDP-N-acetylglucosamine diphosphorylase (EC 2.7.7.23), encoded by PF3D7_1343600 or PF3D7_0517500. MetaNetX MNXR105033.

Genes: PF3D7_1343600, PF3D7_0517500, GFPT, GMD